Text mining of the figure suggests these Homo sapiens genes: AMT, SHMT1, SHMT2, MTHFD1, MTHFD2, ALDH1L1, MTHFD1L, ALDH1L2, DHFR

Caption: Schematic of one-carbon metabolism. Enzymes with polymorphisms investigated in the present study are illustrated in the boxes. ALDH1L1, aldehyde dehydrogenase 1 family member L1; ALDH1L2, aldehyde dehydrogenase 1 family member L2; AMT, aminomethyltransferase; CH2-THF, Methylenetetrahydrofolate; CHO-THF, formyl-tetrahydrofolate; DHFR, dehydrofolate reductase; MTHFD1, methylenetetrahydrofolate dehydrogenase D1; MTHFD2, methylenetetrahydrofolate dehydrogenase D2; HCHO, formaldehyde; NADPH, nicotinamide adenine dinucleotide phosphate; SHMT1, serine hydroxymethyltransferase 1; SHMT2, serine hydroxymethyltransferase 2; THF, tetrahydrofolate.
Paper: The mitochondrial one-carbon metabolic pathway is associated with patient survival in pancreatic cancer. Kozo Noguchi, et al. Oncol Lett. 2018 Aug;16(2):1827-1834. PMC6036444, F1
Pathway figure: Schematic of one-carbon metabolism
